SynGO synapse annotation of Nudt3
Organism: Mus musculus
Type: Gene Ontology causal activity model
Rationale: Cultured hippocampal neurons were immunostained for endogenous NUDT3, pre-synaptic marker protein synaptophysin (SYP) and postsynaptic marker PSD95 (DLG4). Confocal microscopy confirmed synaptic localization for NUDT3 by partial co-localization with both marker proteins. The data does not support a more specific annotation to either pre- or post-synaptic compartments. --- The experimental data annotated here will be included in an upcoming manuscript (by the SynGO consortium) that describes the SynGO 1.2 update, when a PMID is available this annotation will be updated with the respective reference.. Experimental description: Microscopy experiments were performed in cultured hippocampal mouse neurons. antibody: Antibodies-online, ABIN2791067, Rabbit, poly

Annotated activities:
1. activity of Nudt3 [PMID 31171447]
   occurs in: synapse (part of glutamatergic synapse (part of cerebral cortex)) [PMID 31171447]

Gene products: Nudt3